One subsystem of iHN637, a genome-scale metabolic model of Clostridium ljungdahlii DSM 13528: 1 reaction and 4 genes.

1. 2-aceto-2-hydroxybutanoate synthase, EC 2.2.1.6
   2-Oxobutanoate + H+ + Pyruvate -> (S)-2-Aceto-2-hydroxybutanoate + CO2  (cytosol)
   Genes: (CLJU_RS10025 and (CLJU_RS10020 or CLJU_RS11515)) or (CLJU_RS19160 and CLJU_RS10025)

Subsystem: Valine, leucine and isoleucine degradation